Polypeptide chain elongation in Acidobacterium capsulatum (strain ATCC 51196 / DSM 11244 / BCRC 80197 / JCM 7670 / NBRC 15755 / NCIMB 13165 / 161)

Class: Protein biosynthesis

Member: Elongation factor P, gene efp (ACP_2876), UniProt C1F3T7
  Location: Cytoplasm
  Function: Involved in peptide bond synthesis. Stimulates efficient translation and peptide-bond synthesis on native or reconstituted 70S ribosomes in vitro. Probably functions indirectly by altering the affinity of the ribosome for aminoacyl-tRNA, thus increasing their reactivity as acceptors for peptidyl transferase.
  Evidence for the pathway: by sequence model
